mt-Tl2 (MGI:MGI:102481)
GO-CAM causal activity model. Organism: Mus musculus.

Annotated activities:
- mt-Tl2 acts causally upstream of or within translational elongation [PMID 7332926]
- mt-Tl2 has triplet codon-amino acid adaptor activity [PMID 7332926]
Other statements:
- mt-Tl2 (located in mitochondrion) [PMID 7332926]